# Module M56.50: translation

Organism: Escherichia coli str. K-12 substr. MG1655
Source: Abasy Atlas
Method: natural decomposition of the regulatory network into locally independent modules

Genes:
- ykgM: predicted ribosomal protein
- ykgO: predicted ribosomal protein
- zur: Zur

Enriched processes: translation (GO:0006412, q = 1.0e-02); cellular response to zinc ion starvation (GO:0034224, q = 2.1e-02)
